One subsystem of Sco-GEM, a genome-scale metabolic model of Streptomyces coelicolor A3(2): 10 reactions and 10 genes.
The model file names no subsystems; reactions are grouped by the subsystem or pathway that their identifiers have in BiGG, VMH, KEGG or MetaCyc, so a group may be only a fragment of its pathway.

1. agmatine deiminase, EC 3.5.3.12
   Agmatine + H2O → N-Carbamoylputrescine + Ammonium  (cytoplasm)
   Genes: SC1C2.08
   Rhea 18040; KEGG R01416; MetaNetX MNXR95529

2. allantoinase, EC 3.5.2.5
   Allantoin + H2O → Allantoate + H+  (cytoplasm)
   Genes: SCAH10.12
   Rhea 17032; KEGG R02425; MetaNetX MNXR107498, MNXR95769

3. allantoate amidohydrolase
   Allantoate + H2O + 2 H+ → CO2 + Ammonium + (S)-Ureidoglycine  (cytoplasm)
   Genes: SCE25.13c
   Rhea 27488; KEGG R02423; MetaNetX MNXR107497

4. allophanate hydrolase, EC 3.5.1.54
   urea-1-carboxylate + H2O + 3 H+ → 2 CO2 + 2 Ammonium  (cytoplasm)
   Genes: G_SCO0443
   Rhea 19029; KEGG R00005; MetaNetX MNXR95786

5. carbamate phosphorylase
   ATP + carbamate → ADP + Carbamoyl phosphate  (cytoplasm)
   Genes: G_SCO6898
   Rhea 30758; KEGG R01395; MetaNetX MNXR106966

6. nitric oxide dioxygenase, EC 1.14.12.17
   Nicotinamide adenine dinucleotide - reduced + 2 Nitric oxide + 2 O2 → H+ + Nicotinamide adenine dinucleotide + 2 Nitrate  (cytoplasm)
   Genes: hmpA1 or hmpA2
   Rhea 19472; KEGG R05724; MetaNetX MNXR101996

7. nitric oxide dioxygenase, EC 1.14.12.17
   Nicotinamide adenine dinucleotide phosphate - reduced + 2 Nitric oxide + 2 O2 → H+ + Nicotinamide adenine dinucleotide phosphate + 2 Nitrate  (cytoplasm)
   Genes: hmpA1 or hmpA2
   Rhea 19468; KEGG R05725; MetaNetX MNXR101997, MNXR116243

8. nitrite/sulphite reductase, EC 1.7.7.1
   6 Reduced ferredoxin + 8 H+ + Nitrite → 6 Oxidized ferredoxin + 2 H2O + Ammonium  (cytoplasm)
   Genes: SCBAC1A6.26c
   KEGG R00790; MetaNetX MNXR101983

9. nitrite/sulphite reductase, EC 1.7.1.4
   5 H+ + 3 Nicotinamide adenine dinucleotide phosphate - reduced + Nitrite → 2 H2O + 3 Nicotinamide adenine dinucleotide phosphate + Ammonium  (cytoplasm)
   Genes: SCO2487 and SCO2488
   Rhea 24635; KEGG R00789; MetaNetX MNXR102063

10. Ureidoglycolate hydrolase, EC 3.5.3.19
   H2O + 2 H+ + (-)-Ureidoglycolate → CO2 + Glyoxylate + 2 Ammonium  (cytoplasm)
   Rhea 19812; KEGG R00469; MetaNetX MNXR105091

Subsystem: Nitrogen metabolism